# peroxisomal membrane protein 18/21
KEGG ortholog K28903
Symbol: PEX18_21

[Pathways]
* Peroxisome - yeast (map04149)
